Pathway: Biosynthesis of 12-, 14- and 16-membered macrolides
KEGG reference pathway map00522
Class: Metabolism > Metabolism of terpenoids and polyketides

[Avermectin biosynthesis, 2-methylbutanoyl-CoA/isobutyryl-CoA => 6,8a-Seco-6,8a-deoxy-5-oxoavermectin 1a/1b aglycone => avermectin A1a/B1a/A1b/B1b (module M00777)]
1. 2-Methylbutanoyl-CoA => 6,8a-Seco-6,8a-deoxy-5-oxoavermectin ''1a'' aglycone. Reaction R06481: 2-Methylbutanoyl-CoA + 5 Methylmalonyl-CoA + 7 Malonyl-CoA + 9 NADPH + 9 H+ <=> 6,8a-Seco-6,8a-deoxy-5-oxoavermectin ''1a'' aglycone + 12 CO2 + 13 CoA + 6 H2O + 9 NADP+. Catalysed by avermectin polyketide synthase AveA1 (aveA1, K14371); avermectin polyketide synthase AveA2 (aveA2, K24567); avermectin polyketide synthase AveA3 (aveA3, K24568); avermectin polyketide synthase AveA4 (aveA4, K24569).
2. 6,8a-Seco-6,8a-deoxy-5-oxoavermectin ''1a'' aglycone => 5-Oxoavermectin ''1a'' aglycone. Reaction R06467: 6,8a-Seco-6,8a-deoxy-5-oxoavermectin ''1a'' aglycone + NADPH + Oxygen <=> 5-Oxoavermectin ''1a'' aglycone + NADP+ + H2O [EC 1.14.-.-]. Catalysed by cytochrome P450 hydroxylase (aveE, CYP171A, K14372).
3. 5-Oxoavermectin ''1a'' aglycone => Avermectin B1a aglycone. Reaction R06473: 5-Oxoavermectin ''1a'' aglycone + NADPH + H+ <=> Avermectin B1a aglycone + NADP+. Catalysed by C-5 ketoreductase (aveF, K14373).
4. Avermectin B1a aglycone => Avermectin A1a aglycone. Reaction R06477: Avermectin B1a aglycone + S-Adenosyl-L-methionine <=> Avermectin A1a aglycone + S-Adenosyl-L-homocysteine [EC 2.1.1.-]. Catalysed by avermectin B 5-O-methyltransferase (aveD, K14374).
5. Avermectin A1a aglycone => Avermectin A1a monosaccharide. Reaction R06490: Avermectin A1a aglycone + dTDP-L-oleandrose <=> Avermectin A1a monosaccharide + dTDP [EC 2.4.1.-]. Catalysed by dTDP-L-oleandrosyltransferase (aveBI, K14375).
6. Avermectin A1a monosaccharide => Avermectin A1a. Reaction R06491: Avermectin A1a monosaccharide + dTDP-L-oleandrose <=> Avermectin A1a + dTDP [EC 2.4.1.-]. Catalysed by dTDP-L-oleandrosyltransferase (aveBI, K14375).
7. From the product of step 3: Avermectin B1a aglycone => Avermectin B1a monosaccharide. Reaction R06488: Avermectin B1a aglycone + dTDP-L-oleandrose <=> Avermectin B1a monosaccharide + dTDP [EC 2.4.1.-]. Catalysed by dTDP-L-oleandrosyltransferase (aveBI, K14375).
8. Avermectin B1a monosaccharide => Avermectin B1a. Reaction R06489: Avermectin B1a monosaccharide + dTDP-L-oleandrose <=> Avermectin B1a + dTDP [EC 2.4.1.-]. Catalysed by dTDP-L-oleandrosyltransferase (aveBI, K14375).
9. New starting compound: 2-Methylpropanoyl-CoA => 6,8a-Seco-6,8a-deoxy-5-oxoavermectin ''1b'' aglycone. Reaction R06483: 2-Methylpropanoyl-CoA + 5 Methylmalonyl-CoA + 7 Malonyl-CoA + 9 NADPH + 9 H+ <=> 6,8a-Seco-6,8a-deoxy-5-oxoavermectin ''1b'' aglycone + 12 CO2 + 13 CoA + 6 H2O + 9 NADP+. Catalysed by avermectin polyketide synthase AveA1 (aveA1, K14371); avermectin polyketide synthase AveA2 (aveA2, K24567); avermectin polyketide synthase AveA3 (aveA3, K24568); avermectin polyketide synthase AveA4 (aveA4, K24569).
10. 6,8a-Seco-6,8a-deoxy-5-oxoavermectin ''1b'' aglycone => 5-Oxoavermectin ''1b'' aglycone. Reaction R06470: 6,8a-Seco-6,8a-deoxy-5-oxoavermectin ''1b'' aglycone + NADPH + Oxygen <=> 5-Oxoavermectin ''1b'' aglycone + NADP+ + H2O [EC 1.14.-.-]. Catalysed by cytochrome P450 hydroxylase (aveE, CYP171A, K14372).
11. 5-Oxoavermectin ''1b'' aglycone => Avermectin B1b aglycone. Reaction R06475: 5-Oxoavermectin ''1b'' aglycone + NADPH + H+ <=> Avermectin B1b aglycone + NADP+. Catalysed by C-5 ketoreductase (aveF, K14373).
12. Avermectin B1b aglycone => Avermectin A1b aglycone. Reaction R06479: Avermectin B1b aglycone + S-Adenosyl-L-methionine <=> Avermectin A1b aglycone + S-Adenosyl-L-homocysteine [EC 2.1.1.-]. Catalysed by avermectin B 5-O-methyltransferase (aveD, K14374).
13. Avermectin A1b aglycone => Avermectin A1b monosaccharide. Reaction R06498: Avermectin A1b aglycone + dTDP-L-oleandrose <=> Avermectin A1b monosaccharide + dTDP [EC 2.4.1.-]. Catalysed by dTDP-L-oleandrosyltransferase (aveBI, K14375).
14. Avermectin A1b monosaccharide => Avermectin A1b. Reaction R06499: Avermectin A1b monosaccharide + dTDP-L-oleandrose <=> Avermectin A1b + dTDP [EC 2.4.1.-]. Catalysed by dTDP-L-oleandrosyltransferase (aveBI, K14375).
15. From the product of step 11: Avermectin B1b aglycone => Avermectin B1b monosaccharide. Reaction R06496: Avermectin B1b aglycone + dTDP-L-oleandrose <=> Avermectin B1b monosaccharide + dTDP [EC 2.4.1.-]. Catalysed by dTDP-L-oleandrosyltransferase (aveBI, K14375).
16. Avermectin B1b monosaccharide => Avermectin B1b. Reaction R06497: Avermectin B1b monosaccharide + dTDP-L-oleandrose <=> Avermectin B1b + dTDP [EC 2.4.1.-]. Catalysed by dTDP-L-oleandrosyltransferase (aveBI, K14375).

[Tylosin biosynthesis, methylmalonyl-CoA + malonyl-CoA => tylactone => tylosin (module M00773)]
1. Methylmalonyl-CoA + Malonyl-CoA => Tylactone. Reaction R06448: 5 Methylmalonyl-CoA + 2 Malonyl-CoA + (2S)-Ethylmalonyl-CoA + 7 NADPH + 7 H+ <=> 8 CoA + Tylactone + 8 CO2 + 3 H2O + 7 NADP+. Catalysed by tylactone synthase 1 (tylG1, K15988); tylactone synthase 2 (tylG2, K24555); tylactone synthase 3 (tylG3, K24556); tylactone synthase 4 (tylG4, K24557); tylactone synthase 5 (tylG5, K24558).
2. Tylactone => 5-O-beta-D-Mycaminosyltylactone. Reaction R06450: Tylactone + dTDP-D-mycaminose <=> 5-O-beta-D-Mycaminosyltylactone + dTDP [EC 2.4.1.316]. Catalysed by tylactone mycaminosyltransferase (tylMII, K15989); tylactone mycaminosyltransferase auxiliary protein (tylMIII, K15990).
3. 5-O-beta-D-Mycaminosyltylactone => 20-Oxo-5-O-beta-mycaminosyltylactone. Reaction R06449: 5-O-beta-D-Mycaminosyltylactone + 2 NADPH + 2 Oxygen + 2 H+ <=> 20-Oxo-5-O-beta-mycaminosyltylactone + 2 NADP+ + 3 H2O. Catalysed by cytochrome P450 TylI (tylI, CYP113B, K15992).
4. 20-Oxo-5-O-beta-mycaminosyltylactone => 5-O-beta-D-Mycaminosyltylonolide. Reaction R10656: 20-Oxo-5-O-beta-mycaminosyltylactone + 2 Reduced ferredoxin + 2 H+ + Oxygen <=> 5-O-beta-D-Mycaminosyltylonolide + 2 Oxidized ferredoxin + H2O [EC 1.14.15.34]. Catalysed by 20-oxo-5-O-mycaminosyltylactone 23-monooxygenase (tylHI, CYP105L1, K15991).
5. 5-O-beta-D-Mycaminosyltylonolide => Demethyllactenocin. Reaction R06451: 5-O-beta-D-Mycaminosyltylonolide + dTDP-6-deoxy-D-allose <=> Demethyllactenocin + dTDP [EC 2.4.1.317]. Catalysed by O-mycaminosyltylonolide 6-deoxyallosyltransferase (tylN, K15993).
6. Demethyllactenocin => Demethylmacrocin. Reaction R06452: Demethyllactenocin + dTDP-L-mycarose <=> Demethylmacrocin + dTDP [EC 2.4.1.318]. Catalysed by demethyllactenocin mycarosyltransferase (tylCV, K15994).
7. Demethylmacrocin => Macrocin. Reaction R02859: S-Adenosyl-L-methionine + Demethylmacrocin <=> S-Adenosyl-L-homocysteine + Macrocin [EC 2.1.1.102]. Catalysed by demethylmacrocin O-methyltransferase (tylE, K15995).
8. Macrocin => Tylosin. Reaction R02858: S-Adenosyl-L-methionine + Macrocin <=> S-Adenosyl-L-homocysteine + Tylosin [EC 2.1.1.101]. Catalysed by macrocin O-methyltransferase (tylF, K15996).

[Mycinamicin biosynthesis, malonyl-CoA + methylmalonyl-CoA => protomycinolide IV => mycinamicin II (module M00934)]
1. Malonyl-CoA + Methylmalonyl-CoA => Protomycinolide IV. Reaction R12660: 3 Malonyl-CoA + 5 Methylmalonyl-CoA + 7 NADPH + 7 H+ <=> Protomycinolide IV + 8 CoA + 8 CO2 + 4 H2O + 7 NADP+. Catalysed by protomycinolide IV synthase 1 (mycAI, K24528); protomycinolide IV synthase 2 (mycAII, K24559); protomycinolide IV synthase 3 (mycAIII, K24560); protomycinolide IV synthase 4 (mycAIV, K24561); protomycinolide IV synthase 5 (mycAV, K24562).
2. Protomycinolide IV => Mycinamicin VIII. Reaction R10876: dTDP-D-desosamine + Protomycinolide IV <=> Mycinamicin VIII + dTDP [EC 2.4.1.-]. Catalysed by protomycinolide IV desosaminyltransferase (mycB, K24529).
3. Mycinamicin VIII => Mycinamicin VII. Reaction R10875: Mycinamicin VIII + NADPH + Oxygen + H+ <=> Mycinamicin VII + NADP+ + H2O [EC 1.14.13.-]. Catalysed by mycinamicin VIII C21 methyl hydroxylase (mycCI, CYP105L2, K24292); ferredoxin (mycCII, K24530).
4. Mycinamicin VII => Mycinamicin VI. Reaction R10874: dTDP-6-deoxy-D-allose + Mycinamicin VII <=> Mycinamicin VI + dTDP [EC 2.4.1.-]. Catalysed by mycinamicin VII 6-deoxyallosyltransferase (mycD, K24531).
5. Mycinamicin VI => Mycinamicin III. Reaction R09822: Mycinamicin VI + S-Adenosyl-L-methionine <=> Mycinamicin III + S-Adenosyl-L-homocysteine [EC 2.1.1.238]. Catalysed by mycinamicin VI 2''-O-methyltransferase (mycE, K21540).
6. Mycinamicin III => Mycinamicin IV. Reaction R09823: Mycinamicin III + S-Adenosyl-L-methionine <=> Mycinamicin IV + S-Adenosyl-L-homocysteine [EC 2.1.1.237]. Catalysed by mycinamicin III 3''-O-methyltransferase (mycF, K21539).
7. Mycinamicin IV => Mycinamicin V. Reaction R10877: Mycinamicin IV + NADPH + Oxygen + H+ <=> Mycinamicin V + NADP+ + H2O [EC 1.14.13.-]. Catalysed by mycinamicin IV hydroxylase/epoxidase (mycG, CYP107E1, K24390).
8. Mycinamicin V => Mycinamicin II. Reaction R10878: Mycinamicin V + NADPH + Oxygen + H+ <=> Mycinamicin II + NADP+ + H2O [EC 1.14.13.-]. Catalysed by mycinamicin IV hydroxylase/epoxidase (mycG, CYP107E1, K24390).

[Erythromycin biosynthesis, propanoyl-CoA + methylmalonyl-CoA => deoxyerythronolide B => erythromycin A/B (module M00774)]
1. Propanoyl-CoA + (S)-Methylmalonyl-CoA => 6-Deoxyerythronolide B. Reaction R00918: Propanoyl-CoA + 6 (S)-Methylmalonyl-CoA + 6 NADPH + 6 H+ <=> 6-Deoxyerythronolide B + 7 CoA + 6 CO2 + H2O + 6 NADP+ [EC 2.3.1.94]. Catalysed by 6-deoxyerythronolide-B synthase EryAI (eryAI, K10817); 6-deoxyerythronolide B synthase EryAII (eryAII, K24563); 6-deoxyerythronolide B synthase EryAIII (eryAIII, K24564).
2. 6-Deoxyerythronolide B => Erythronolide B. Reaction R05270: 6-Deoxyerythronolide B + 2 Reduced ferredoxin + 2 H+ + Oxygen <=> Erythronolide B + 2 Oxidized ferredoxin + H2O [EC 1.14.15.35]. Catalysed by 6-deoxyerythronolide B hydroxylase (eryF, CYP107A, K14366).
3. Erythronolide B => 3-O-alpha-Mycarosylerythronolide B. Reaction R05530: Erythronolide B + dTDP-L-mycarose <=> 3-O-alpha-Mycarosylerythronolide B + dTDP [EC 2.4.1.328]. Catalysed by erythronolide mycarosyltransferase (eryBV, K14367).
4. 3-O-alpha-Mycarosylerythronolide B => Erythromycin D. Reaction R05531: dTDP-D-desosamine + 3-O-alpha-Mycarosylerythronolide B <=> Erythromycin D + dTDP [EC 2.4.1.278]. Catalysed by 3-alpha-mycarosylerythronolide B desosaminyl transferase (eryCIII, K14368); 3-alpha-mycarosylerythronolide B desosaminyl transferase auxiliary protein (eryCII, K15997).
5. Erythromycin D => Erythromycin C. Reaction R05522: Erythromycin D + NADPH + H+ + Oxygen <=> Erythromycin C + NADP+ + H2O [EC 1.14.13.154]. Catalysed by erythromycin 12 hydroxylase (eryK, CYP113A, K14370).
6. Erythromycin C => Erythromycin. Reaction R05520: S-Adenosyl-L-methionine + Erythromycin C <=> S-Adenosyl-L-homocysteine + Erythromycin [EC 2.1.1.254]. Catalysed by erythromycin 3''-O-methyltransferase (eryG, K14369).
7. From the product of step 4: Erythromycin D => Erythromycin B. Reaction R05532: S-Adenosyl-L-methionine + Erythromycin D <=> S-Adenosyl-L-homocysteine + Erythromycin B [EC 2.1.1.254]. Catalysed by erythromycin 3''-O-methyltransferase (eryG, K14369).

[Pikromycin/methymycin biosynthesis, methylmalonyl-CoA + malonyl-CoA => narbonolide/10-deoxymethynolide => pikromycin/methymycin (module M00776)]
1. (S)-Methylmalonyl-CoA + Malonyl-CoA => Narbonolide. Reaction R06459: 6 (S)-Methylmalonyl-CoA + Malonyl-CoA + 5 NADPH + 5 H+ <=> Narbonolide + 7 CoA + 7 CO2 + 5 NADP+ + 2 H2O [EC 2.3.1.240]. Catalysed by narbonolide/10-deoxymethynolide synthase (pikAI, K16000); narbonolide/10-deoxymethynolide synthase (pikAII, K16001); narbonolide/10-deoxymethynolide synthase (pikAIII, K16002); narbonolide synthase (pikAIV, K16003).
2. Narbonolide => Narbomycin. Reaction R06461: Narbonolide + dTDP-D-desosamine <=> Narbomycin + dTDP [EC 2.4.1.277]. Catalysed by narbonolide/10-deoxymethynolide desosaminyltransferase (desVII, K16004); narbonolide/10-deoxymethynolide desosaminyltransferase auxiliary protein (desVIII, K16005).
3. Narbomycin => Pikromycin. Reaction R06464: Narbomycin + 2 Reduced ferredoxin + 2 H+ + Oxygen <=> Pikromycin + 2 Oxidized ferredoxin + H2O [EC 1.14.15.33]. Catalysed by pikromycin synthase (pikC, CYP107L, K16006).
4. From the substrate of step 1: (S)-Methylmalonyl-CoA + Malonyl-CoA => 10-Deoxymethynolide. Reaction R06458: 5 (S)-Methylmalonyl-CoA + Malonyl-CoA + 5 NADPH + 5 H+ <=> 10-Deoxymethynolide + 6 CoA + 6 CO2 + 5 NADP+ + 2 H2O [EC 2.3.1.239]. Catalysed by narbonolide/10-deoxymethynolide synthase (pikAI, K16000); narbonolide/10-deoxymethynolide synthase (pikAII, K16001); narbonolide/10-deoxymethynolide synthase (pikAIII, K16002).
5. 10-Deoxymethynolide => 10-Deoxymethymycin. Reaction R06460: 10-Deoxymethynolide + dTDP-D-desosamine <=> 10-Deoxymethymycin + dTDP [EC 2.4.1.277]. Catalysed by narbonolide/10-deoxymethynolide desosaminyltransferase (desVII, K16004); narbonolide/10-deoxymethynolide desosaminyltransferase auxiliary protein (desVIII, K16005).
6. 10-Deoxymethymycin => Methymycin. Reaction R06463: 10-Deoxymethymycin + 2 Reduced ferredoxin + Oxygen + 2 H+ <=> Methymycin + 2 Oxidized ferredoxin + H2O [EC 1.14.15.33]. Catalysed by pikromycin synthase (pikC, CYP107L, K16006).

[Oleandomycin biosynthesis, malonyl-CoA + methylmalonyl-CoA => 8,8a-deoxyoleandolide => oleandomycin (module M00775)]
1. Malonyl-CoA + Methylmalonyl-CoA => 8,8a-Deoxyoleandolide. Reaction R06453: Malonyl-CoA + 6 Methylmalonyl-CoA + 6 NADPH + 6 H+ <=> 8,8a-Deoxyoleandolide + 7 CoA + 7 CO2 + H2O + 6 NADP+. Catalysed by 8,8a-deoxyoleandolide synthase 1 (oleAI, K16007); 8,8a-deoxyoleandolide synthase 2 (oleAII, K24565); 8,8a-deoxyoleandolide synthase 3 (oleAIII, K24566).
2. 8,8a-Deoxyoleandolide => Oleandolide. Reaction R06454: 8,8a-Deoxyoleandolide + 2 NADPH + 2 H+ + 2 Oxygen <=> Oleandolide + 2 NADP+ + 3 H2O. Catalysed by cytochrome P450 monooxygenase OleP (oleP, CYP107D, K16008).
3. Oleandolide => L-Olivosyl-oleandolide. Reaction R06455: Oleandolide + dTDP-L-olivose <=> L-Olivosyl-oleandolide + dTDP. Catalysed by glycosyltransferase OleGII (oleGII, K16009).
4. L-Olivosyl-oleandolide => L-Oleandrosyl-oleandolide. Reaction R06456: L-Olivosyl-oleandolide + S-Adenosyl-L-methionine <=> L-Oleandrosyl-oleandolide + S-Adenosyl-L-homocysteine [EC 2.1.1.239]. Catalysed by L-olivosyl-oleandolide 3-O-methyltransferase (oleY, K13320).
5. L-Oleandrosyl-oleandolide => Oleandomycin. Reaction R06457: L-Oleandrosyl-oleandolide + dTDP-D-desosamine <=> Oleandomycin + dTDP. Catalysed by desosaminyltransferase OleGI (oleGI, K16010).

[Further reactions]
- 2-Methylbutanoyl-CoA + Methylmalonyl-CoA + Malonyl-CoA => 6,8a-Seco-6,8a-deoxy-5-oxoavermectin ''2a'' aglycone. Reaction R06480: 2-Methylbutanoyl-CoA + 5 Methylmalonyl-CoA + 7 Malonyl-CoA + 9 NADPH + 9 H+ <=> 6,8a-Seco-6,8a-deoxy-5-oxoavermectin ''2a'' aglycone + 12 CO2 + 13 CoA + 5 H2O + 9 NADP+. Catalysed by avermectin polyketide synthase AveA1 (aveA1, K14371); avermectin polyketide synthase AveA2 (aveA2, K24567); avermectin polyketide synthase AveA3 (aveA3, K24568); avermectin polyketide synthase AveA4 (aveA4, K24569).
- 6,8a-Seco-6,8a-deoxy-5-oxoavermectin ''2a'' aglycone => 5-Oxoavermectin ''2a'' aglycone. Reaction R06465: 6,8a-Seco-6,8a-deoxy-5-oxoavermectin ''2a'' aglycone + NADPH + Oxygen <=> 5-Oxoavermectin ''2a'' aglycone + NADP+ + H2O [EC 1.14.-.-]. Catalysed by cytochrome P450 hydroxylase (aveE, CYP171A, K14372).
- 5-Oxoavermectin ''2a'' aglycone => Avermectin B2a aglycone. Reaction R06472: 5-Oxoavermectin ''2a'' aglycone + NADPH + H+ <=> Avermectin B2a aglycone + NADP+. Catalysed by C-5 ketoreductase (aveF, K14373).
- Avermectin B2a aglycone => Avermectin A2a aglycone. Reaction R06476: Avermectin B2a aglycone + S-Adenosyl-L-methionine <=> Avermectin A2a aglycone + S-Adenosyl-L-homocysteine [EC 2.1.1.-]. Catalysed by avermectin B 5-O-methyltransferase (aveD, K14374).
- Avermectin A2a aglycone + dTDP-L-oleandrose => Avermectin A2a monosaccharide. Reaction R06486: Avermectin A2a aglycone + dTDP-L-oleandrose <=> Avermectin A2a monosaccharide + dTDP [EC 2.4.1.-]. Catalysed by dTDP-L-oleandrosyltransferase (aveBI, K14375).
- Avermectin A2a monosaccharide + dTDP-L-oleandrose => Avermectin A2a. Reaction R06487: Avermectin A2a monosaccharide + dTDP-L-oleandrose <=> Avermectin A2a + dTDP [EC 2.4.1.-]. Catalysed by dTDP-L-oleandrosyltransferase (aveBI, K14375).
- Avermectin B2a aglycone + dTDP-L-oleandrose => Avermectin B2a monosaccharide. Reaction R06484: Avermectin B2a aglycone + dTDP-L-oleandrose <=> Avermectin B2a monosaccharide + dTDP [EC 2.4.1.-]. Catalysed by dTDP-L-oleandrosyltransferase (aveBI, K14375).
- Avermectin B2a monosaccharide + dTDP-L-oleandrose => Avermectin B2a. Reaction R06485: Avermectin B2a monosaccharide + dTDP-L-oleandrose <=> Avermectin B2a + dTDP [EC 2.4.1.-]. Catalysed by dTDP-L-oleandrosyltransferase (aveBI, K14375).
- 2-Methylpropanoyl-CoA + Methylmalonyl-CoA + Malonyl-CoA => 6,8a-Seco-6,8a-deoxy-5-oxoavermectin ''2b'' aglycone. Reaction R06482: 2-Methylpropanoyl-CoA + 5 Methylmalonyl-CoA + 7 Malonyl-CoA + 9 NADPH + 9 H+ <=> 6,8a-Seco-6,8a-deoxy-5-oxoavermectin ''2b'' aglycone + 12 CO2 + 13 CoA + 5 H2O + 9 NADP+. Catalysed by avermectin polyketide synthase AveA1 (aveA1, K14371); avermectin polyketide synthase AveA2 (aveA2, K24567); avermectin polyketide synthase AveA3 (aveA3, K24568); avermectin polyketide synthase AveA4 (aveA4, K24569).
- 6,8a-Seco-6,8a-deoxy-5-oxoavermectin ''2b'' aglycone => 5-Oxoavermectin ''2b'' aglycone. Reaction R06468: 6,8a-Seco-6,8a-deoxy-5-oxoavermectin ''2b'' aglycone + NADPH + Oxygen <=> 5-Oxoavermectin ''2b'' aglycone + NADP+ + H2O [EC 1.14.-.-]. Catalysed by cytochrome P450 hydroxylase (aveE, CYP171A, K14372).
- 5-Oxoavermectin ''2b'' aglycone => Avermectin B2b aglycone. Reaction R06474: 5-Oxoavermectin ''2b'' aglycone + NADPH + H+ <=> Avermectin B2b aglycone + NADP+. Catalysed by C-5 ketoreductase (aveF, K14373).
- Avermectin B2b aglycone => Avermectin A2b aglycone. Reaction R06478: Avermectin B2b aglycone + S-Adenosyl-L-methionine <=> Avermectin A2b aglycone + S-Adenosyl-L-homocysteine [EC 2.1.1.-]. Catalysed by avermectin B 5-O-methyltransferase (aveD, K14374).
- Avermectin A2b aglycone + dTDP-L-oleandrose => Avermectin A2b monosaccharide. Reaction R06494: Avermectin A2b aglycone + dTDP-L-oleandrose <=> Avermectin A2b monosaccharide + dTDP [EC 2.4.1.-]. Catalysed by dTDP-L-oleandrosyltransferase (aveBI, K14375).
- Avermectin A2b monosaccharide + dTDP-L-oleandrose => Avermectin A2b. Reaction R06495: Avermectin A2b monosaccharide + dTDP-L-oleandrose <=> Avermectin A2b + dTDP [EC 2.4.1.-]. Catalysed by dTDP-L-oleandrosyltransferase (aveBI, K14375).
- Avermectin B2b aglycone + dTDP-L-oleandrose => Avermectin B2b monosaccharide. Reaction R06492: Avermectin B2b aglycone + dTDP-L-oleandrose <=> Avermectin B2b monosaccharide + dTDP [EC 2.4.1.-]. Catalysed by dTDP-L-oleandrosyltransferase (aveBI, K14375).
- dTDP-L-oleandrose + Avermectin B2b monosaccharide => Avermectin B2b. Reaction R06493: Avermectin B2b monosaccharide + dTDP-L-oleandrose <=> Avermectin B2b + dTDP [EC 2.4.1.-]. Catalysed by dTDP-L-oleandrosyltransferase (aveBI, K14375).
- Erythromycin C => Megalomicin A. Reaction R06506: Erythromycin C + dTDP-L-megosamine <=> Megalomicin A + dTDP. Catalysed by TDP-megosamine glycosyltransferase (megDI, K15998); TDP-megosamine glycosyltransferase auxiliary protein (megDVI, K19698).
- Reaction R06503: Megalomicin A <=> Megalomicin B. Catalysed by mycarose O-acyltransferase (megY, K15999).
- Reaction R06504: Megalomicin A <=> Megalomicin C1. Catalysed by mycarose O-acyltransferase (megY, K15999).
- Reaction R06505: Megalomicin A <=> Megalomicin C2. Catalysed by mycarose O-acyltransferase (megY, K15999).
- Erythromycin => Erythromycin E. Reaction R05519: Erythromycin + Oxygen <=> Erythromycin E + H2O.
- Erythromycin B => Erythromycin. Reaction R05521: Erythromycin B + NADPH + H+ + Oxygen <=> Erythromycin + NADP+ + H2O [EC 1.14.13.154]. Catalysed by erythromycin 12 hydroxylase (eryK, CYP113A, K14370).
- Narbomycin => Neopikromycin. Reaction R10626: Narbomycin + 2 Reduced ferredoxin + 2 H+ + Oxygen <=> Neopikromycin + 2 Oxidized ferredoxin + H2O [EC 1.14.15.33, 1.14.13.185]. Catalysed by pikromycin synthase (pikC, CYP107L, K16006).
- Narbomycin => Novapikromycin. Reaction R10627: Narbomycin + 4 Reduced ferredoxin + 4 H+ + 2 Oxygen <=> Novapikromycin + 4 Oxidized ferredoxin + 2 H2O [EC 1.14.15.33, 1.14.13.185]. Catalysed by pikromycin synthase (pikC, CYP107L, K16006).
- 10-Deoxymethymycin => Neomethymycin. Reaction R06462: 10-Deoxymethymycin + 2 Reduced ferredoxin + Oxygen + 2 H+ <=> Neomethymycin + 2 Oxidized ferredoxin + H2O [EC 1.14.15.33]. Catalysed by pikromycin synthase (pikC, CYP107L, K16006).
- 10-Deoxymethymycin => Novamethymycin. Reaction R10628: 10-Deoxymethymycin + 4 Reduced ferredoxin + 4 H+ + 2 Oxygen <=> Novamethymycin + 4 Oxidized ferredoxin + 2 H2O [EC 1.14.15.33, 1.14.13.185]. Catalysed by pikromycin synthase (pikC, CYP107L, K16006).

[Other compounds on the map]
- dTDP-D-desosamine (C11911)
- dTDP-6-deoxy-D-allose (C11912)
- dTDP-L-mycarose (C11916)
- dTDP-L-olivose (C11920)
- dTDP-D-mycaminose (C11933)

[Modules]
- Erythromycin biosynthesis, propanoyl-CoA + methylmalonyl-CoA => deoxyerythronolide B => erythromycin A/B (M00774)
- Tylosin biosynthesis, methylmalonyl-CoA + malonyl-CoA => tylactone => tylosin (M00773)
- Oleandomycin biosynthesis, malonyl-CoA + methylmalonyl-CoA => 8,8a-deoxyoleandolide => oleandomycin (M00775)
- Pikromycin/methymycin biosynthesis, methylmalonyl-CoA + malonyl-CoA => narbonolide/10-deoxymethynolide => pikromycin/methymycin (M00776)
- Avermectin biosynthesis, 2-methylbutanoyl-CoA/isobutyryl-CoA => 6,8a-Seco-6,8a-deoxy-5-oxoavermectin 1a/1b aglycone => avermectin A1a/B1a/A1b/B1b (M00777)
- Mycinamicin biosynthesis, malonyl-CoA + methylmalonyl-CoA => protomycinolide IV => mycinamicin II (M00934)

[Related pathways]
- Valine, leucine and isoleucine degradation (map00280)
- Polyketide sugar unit biosynthesis (map00523)
- Pyruvate metabolism (map00620)
- Macrolides and ketolides (map07020)

[Includes]
- Tylosin biosynthesis, Mycinamicin biosynthesis, Erythromycin biosynthesis, Oleandomycin biosynthesis, Pikromycin/methymycin biosynthesis, Avermectin biosynthesis

[References]
- Hertweck C. The biosynthetic logic of polyketide diversity. Angew Chem Int Ed Engl 48:4688-716 (2009) doi:10.1002/anie.200806121
- Long PF et al. Engineering specificity of starter unit selection by the erythromycin-producing polyketide synthase. Mol Microbiol 43:1215-25 (2002) doi:10.1046/j.1365-2958.2002.02815.x
- Bisang C et al. A chain initiation factor common to both modular and aromatic polyketide synthases. Nature 401:502-5 (1999) doi:10.1038/46829
- Katz L. The DEBS paradigm for type I modular polyketide synthases and beyond. Methods Enzymol 459:113-42 (2009) doi:10.1016/S0076-6879(09)04606-0
- Kittendorf JD et al. Interrogating the molecular basis for multiple macrolactone ring formation by the pikromycin polyketide synthase. Chem Biol 14:944-54 (2007) doi:10.1016/j.chembiol.2007.07.013
- Beck BJ et al. The hidden steps of domain skipping: macrolactone ring size determination in the pikromycin modular polyketide synthase. Chem Biol 9:575-83 (2002) doi:10.1016/S1074-5521(02)00146-1
- Chen S et al. The Streptomyces venezuelae pikAV gene contains a transcription unit essential for expression of enzymes involved in glycosylation of narbonolide and 10-deoxymethynolide. Gene 263:255-64 (2001) doi:10.1016/S0378-1119(00)00560-6
- Kim BS et al. Biochemical evidence for an editing role of thioesterase II in the biosynthesis of the polyketide pikromycin. J Biol Chem 277:48028-34 (2002) doi:10.1074/jbc.M207770200
- Ikeda H and Omura S. Avermectin Biosynthesis. Chem Rev 97:2591-2610 (1997) doi:10.1021/cr960023p
- Ikeda H et al. Organization of biosynthetic gene cluster for avermectin in Streptomyces avermitilis: analysis of enzymatic domains in four polyketide synthases. J Ind Microbiol Biotechnol 27:170-6 (2001) doi:10.1038/sj.jim.7000092
- Volchegursky Y et al. Biosynthesis of the anti-parasitic agent megalomicin: transformation of erythromycin to megalomicin in Saccharopolyspora erythraea. Mol Microbiol 37:752-62 (2000) doi:10.1046/j.1365-2958.2000.02059.x
- Peiru S et al. Production of the potent antibacterial polyketide erythromycin C in Escherichia coli. Appl Environ Microbiol 71:2539-47 (2005) doi:10.1128/AEM.71.5.2539-2547.2005
- Useglio M et al. TDP-L-megosamine biosynthesis pathway elucidation and megalomicin a production in Escherichia coli. Appl Environ Microbiol 76:3869-77 (2010) doi:10.1128/AEM.03083-09
- Tsai SC et al. Crystal structure of the macrocycle-forming thioesterase domain of the erythromycin polyketide synthase: versatility from a unique substrate channel. Proc Natl Acad Sci U S A 98:14808-13 (2001) doi:10.1073/pnas.011399198
- Savino C et al. Investigating the structural plasticity of a cytochrome P450: three-dimensional structures of P450 EryK and binding to its physiological substrate. J Biol Chem 284:29170-9 (2009) doi:10.1074/jbc.M109.003590
- Hsieh YJ and Kolattukudy PE. Inhibition of erythromycin synthesis by disruption of malonyl-coenzyme A decarboxylase gene eryM in Saccharopolyspora erythraea. J Bacteriol 176:714-24 (1994) PMID:8300527
- Donadio S et al. Erythromycin production in Saccharopolyspora erythraea does not require a functional propionyl-CoA carboxylase. Mol Microbiol 19:977-84 (1996) PMID:8830278
- Summers RG et al. Sequencing and mutagenesis of genes from the erythromycin biosynthetic gene cluster of Saccharopolyspora erythraea that are involved in L-mycarose and D-desosamine production. Microbiology 143:3251-62 (1997) PMID:9353926
- Rawlings BJ. Type I polyketide biosynthesis in bacteria (part B). Nat Prod Rep 18:231-81 (2001) doi:10.1039/B100191O
- Rawlings BJ. Type I polyketide biosynthesis in bacteria (Part A--erythromycin biosynthesis). Nat Prod Rep 18:190-227 (2001) doi:10.1039/b009329g
- Borisova SA and Liu HW. Characterization of glycosyltransferase DesVII and its auxiliary partner protein DesVIII in the methymycin/picromycin biosynthetic pathway. Biochemistry 49:8071-84 (2010) doi:10.1021/bi1007657
- Hong JS et al. Functional analysis of desVIII homologues involved in glycosylation of macrolide antibiotics by interspecies complementation. Gene 386:123-30 (2007) doi:10.1016/j.gene.2006.08.021
- Rodriguez E et al. In vivo characterization of the dTDP-D-desosamine pathway of the megalomicin gene cluster from Micromonospora megalomicea. Microbiology 152:667-73 (2006) doi:10.1099/mic.0.28680-0
- Moncrieffe MC et al. Structure of the glycosyltransferase EryCIII in complex with its activating P450 homologue EryCII. J Mol Biol 415:92-101 (2012) doi:10.1016/j.jmb.2011.10.036
- Yuan Y et al. In vitro reconstitution of EryCIII activity for the preparation of unnatural macrolides. J Am Chem Soc 127:14128-9 (2005) doi:10.1021/ja053704n
- Sherman DH et al. The structural basis for substrate anchoring, active site selectivity, and product formation by P450 PikC from Streptomyces venezuelae. J Biol Chem 281:26289-97 (2006) doi:10.1074/jbc.M605478200
- Li S et al. Analysis of transient and catalytic desosamine-binding pockets in cytochrome P-450 PikC from Streptomyces venezuelae. J Biol Chem 284:5723-30 (2009) doi:10.1074/jbc.M807592200
- PubMed ids linked to this entry: 10519556, 10972798, 11223265, 11336289, 11476481, 11752428, 11780788, 11851473, 11918808, 12031664, 12368286, 15870344, 16218575, 16514147, 16825192, 17049185, 17719493, 19124459, 19362638, 19514004, 19625248, 20418422, 20695498, 22056329, 8300527, 8830278, 9353926
